Metabotropic glutamate receptor 4 (gene GRM4, UniProt Q14833, HMDBP10861, locus 6p21.3); also called mGluR4

Organism: Homo sapiens
Location: Cell membrane; Multi-pass membrane protein
General function: Involved in G-protein coupled receptor activity
Specific function: Receptor for glutamate. The activity of this receptor is mediated by a G-protein that inhibits adenylate cyclase activity
Domains: ANF_receptor (PF01094), 7tm_3 (PF00003), NCD3G (PF07562)

Associated metabolites:
L-Glutamic acid (PMID 17360958)

Gene Ontology:
Component: integral to membrane; intrinsic to membrane; membrane part; cell part
Function: molecular transducer activity; g-protein coupled receptor activity; transmembrane receptor activity; signal transducer activity; receptor activity
Process: signaling pathway; cell surface receptor linked signaling pathway; g-protein coupled receptor protein signaling pathway; signaling

References:
PMID 14574404, PMID 9473604, PMID 8738157, PMID 7617140, PMID 11525421